leucopelargonidin and leucocyanidin biosynthesis

Organisms with evidence: Zea mays, Populus trichocarpa, Arabidopsis thaliana, Matthiola incana, Petunia x hybrida
Source: PlantCyc 17.0

Identifier: PWY1F-823
Pathway class: Leucoanthocyanidin (flavan-3,4-diols) Biosynthesis
Linked pathways: (+)-dihydrokaempferol -> leucodelphinidin biosynthesis -> flavonoid biosynthesis; (2S)-eriodictyol -> leucodelphinidin biosynthesis -> luteolin biosynthesis; (2S)-naringenin -> flavonoid biosynthesis
Expected taxonomic range: Magnoliopsida
References: PMID 20108901, 12828368, 12435592, 15720617, 11402179, 11287230, 10504566, 10536025, 8223617, 8685272, 11030432

Summary:
General background: Leucoanthocyanidins such as leucopelargonidin and leucocyanidin are colorless intermediates in the biosynthetic course to build up the corresponding colored anthocyanins (anthocyanin biosynthesis) [PMID 12828368]. Leucoanthocyanidins are compounds at a branch-point embedded in that metabolic sequence. They either can be oxidized to form anthocyanins or can be reduced to serve as precursors for catechins and proanthocyanins (proanthocyanidins biosynthesis from flavanols) [PMID 12435592] [PMID 15720617]. As such leucoanthocyanidins represent an important regulatory point to feed a range of flavonoid subclasses of diverse biological properties [PMID 11402179]. Flavonoids are extensively modified by a number of reactions such as hydroxylation, methylation, glycosylation and acylation. The hydroxylation of the flavonoid B-ring at the 3',4' or 5' position leads to a variety of flavonoids contributing to different colors of flowers and seeds [PMID 11287230]. The monohydroxylated leucopelargonidin and the dihydroxylated leucocyanidin give rise to anthocyanins adding red/pink colors to a broad variety of plants, including Arabidopsis thaliana [PMID 10504566] [PMID 10536025]. About the pathway: Leucopelargonidin and leucocyanidin derive from dihydrokaempferol and dihydroquercetin, respectively which, in turn are either formed by a Fe2+/oxoglutarate-dependent hydroxylation of naringenin to generate dihydrokaempferol and eriodictyol to make dihydroquercetin [PMID 8223617] [PMID 8685272] or a cytochrome P450-dependent monooxygenase (flavonoid 3'hydroxylase) which hydroxylates dihydrokaempferol to form dihydroquercetin [PMID 11030432]. The discernible step in the biosynthetic route towards leucoanthocyanidins is the stereospecific reduction of (2R,3R)-dihydroflavonols carried out by dihydroflavonol 4-reductase. The enzyme exhibits a pronounced substrate specificity which determines a visible pattern of anthocyanins, catechins and proanthocyanidins indicative for certain species [PMID 12435592]. The lack of the B-ring modifying enzyme flavonoid 3',5'-hydroxylase catalyzing the formation of 3',4',5'-pentahydroxylated compounds and derivatives thereof (e.g. dihydromyricetin) in Arabidopsis [PMID 10536025] prevents the biosynthesis of the glucosylated anthocyanidins delphinidin, petunidin and malvidin, contributing to the blue/violet colors in plants (compare leucodelphinidin biosynthesis).

Steps:
1. (+)-dihydrokaempferol + a reduced [NADPH-hemoprotein reductase] + dioxygen => (+)-taxifolin + an oxidized [NADPH-hemoprotein reductase] + H2O + H+ (EC 1.14.14.82; RXN-525)
   enzyme: (+)-dihydrokaempferol 3'-hydroxylase [Catharanthus roseus], encoded by AJ011862; evidence: PMID 10476065. Note: The cDNA encoding flavonoid 3',5'-hydroxylase (F3'5'H) in Catharanthus roseus has been isolated and its molecular function determined by recombinant expression in Escherichia coli. The enzyme is a cytochrome P450 monooxygenase (CYP75A8) and was able to convert naringenin into both eriodictyol (3'-hydroxylation) and pentahydroxyflavanone (3'5'-hydroxylation). A detailed kinetic analysis indicated that eriodictyol was not further 5'-hydroxylated to form pentahydroxyflavanone until the supply of naringenin to produce eriodictyol was depleted. The best substrate was found to be naringenin (Km = 7 uM). The enzyme also 3',5'-hydroxylated with descending efficiency other 4'hydroxylated compounds such as apigenin, kaempferol, and dihydrokaempferol and the 3',4'-hydroxylated compounds luteolin, quercetin and dihydroquercetin. The enzyme has been located to the internal phloem of flower buds indicating that it is not attached to a multienzyme complex containing chalcone synthase which has been found in the upper epidermis of petals.
   enzyme: flavonoid 3'-hydroxylase [Zea mays], encoded by Zm00001d017077; evidence: PMID 21385724. Note: This protein is associated with the pr1 locus.
   enzyme: flavonoid 3'-monooxygenase, encoded by POPTR_0006s03180.1; evidence: PMID 18316744, 22160716. Note: Please note that this protein was characterized from the hybrid Populus alba x Populus grandidentata (Taxonomy ID: 228933). p-Coumaroyl-CoA 3-hydroxylase (C3H) is a cytochrome P450-dependent monooxygenase that catalyzes the 3'-hydroxylation of p-coumaroyl shikimate and p-coumaroyl quinate. RNA interference mediated suppression of C3H expression leaded to a significant decrease in total lignin content and shift in lignin monomer composition, favoring the generation of p-hydroxyphenyl units at the expense of guaiacyl units while the proportion of syringyl moieties remained constant. Suppression of C3H also resulted in the accumulation of substantial pools of 1-O-p-coumaroyl-beta-d-glucoside and other phenylpropanoid glycosides, and p-coumaroyl shikimate. These results support the involvement of C3H in the lignin biosynthetic pathway, in particular of C3H3. In addition, Chen et al. showed that C3H3 forms membrane protein complexes with C4H1 and C4H2, and that these proteins were related to the convertion of p-coumaric acid to caffeic acid and p-coumaroyl shikimic acid to caffeoyl shikimic acid. Cinnamic acid 4-hydroxylation was also mediated by the same protein complexes. These results indicated that these membrane protein complexes are involved in monolignol biosynthesis.
   enzyme: flavonoid 3'-hydroxylase [Petunia x hybrida], encoded by Ht1; evidence: PMID 10504566. Note: A cDNA was isolated encoding the flavonoid 3'-hydroxylase (F3'H) which is a cytochrome P450-dependent monoxygenase of the CYP75B2 family that catalyzes the hydroxylation of both naringenin to eriodictyol and dihydrokaempferol to dihydroquercetin. The molecular function of the enzyme was confirmed by complementing a Petunia mutant being homozygous recessive for the Ht1 locus encoding the flavonoid 3'-hydroxylase. The recombinant protein obtained from yeast expressed F3'H activity converting naringenin to eriodictyol. From the two genetic loci in Petunia (Ht1, Ht2) encoding a flavonoid 3'-hydroxylase Ht1 is expressed in all parts of the corolla whereas Ht2 is restrictively expressed in the corolla tube and only when Ht1 is recessive.
   enzyme: flavonoid 3-hydroxylase [Arabidopsis thaliana], encoded by CYP75B1 (AT5G07990); evidence: PMID 11030432. Note: TargetP location: * The gene encoding the flavonoid 3'-hydroxylase in Arabidopsis thaliana was isolated and its molecular function verfied by recombinant expression in yeast. The enzyme converted both naringenin and dihydrokaempferol into the corresponding 3',4'-hydroxylated products, i.e. eriodictyol and dihydroquercetin respectively. The enzyme has been characterized as a cytochrome P450-dependent monooxygenase and was highly expressed in senescing leaves, flowers and siliques
2. (2S)-eriodictyol + dioxygen + 2-oxoglutarate => (+)-taxifolin + CO2 + succinate (EC 1.14.11.9; RXN-7775)
   enzyme: flavanone 3β-hydroxylase [Petunia x hybrida], encoded by AN3
   enzyme: flavanone 3β-hydroxylase [Matthiola incana], gene not recorded; inhibited by EDTA, diethyldithiocarbamate, potassium cyanide
   enzyme: flavanone 3β-hydroxylase [Arabidopsis thaliana], encoded by AT3G51240
   enzyme: flavanone 3β-hydroxylase [Equisetum arvense], gene not recorded; evidence: PMID 21353683. Note: Enzyme extract from infertile shoots of E. arvense was gel filtered and the fraction was radioactively labeled for flavonoid products. The enzyme fractions were then analyzed on TLC and autoradiography followed by biochemical characterization. The addition of Fe2+, 2 oxolgutarate and ascorbate to the labeled naringenin produced the dihydrokaempferol indicating the presence of flavanone 3β-hydrolase (FHT). In addition, the formation of dihydroquercetin was attributed to the action of FHT, in this study.
3. (+)-taxifolin + NADPH + 2 H+ => (2R,3S,4S)-leucocyanidin + NADP+ (EC 1.1.1.219; RXN-600)
   enzyme: dihydroquercetin 4-reductase [Saussurea medusa], encoded by DFR; evidence: PMID 21701830. Note: The cDNA encoding a dihydroflavonol 4-reductase (DFR) was identified and isolated by screening a cDNA library cloned from a red callus line of Saussurea medusa. The gene was functionally expressed in E. coli and Saccharomyces cerevisiae and characterized. It was demonstrated that DFR from Saussurea was able to catalyze the NADPH dependent reduction of (+)-taxifolin and (+)-dihydrokaempferol to yield leucocyanidin and leucopelargonidin, respectively. Dihydromyricetin was not accepted as substrate. However, DFR from Saussurea also exhibited flavanone 4-reductase (FNR) activity and catalyzed the NADPH dependent formation of luteoforol from eriodictyol. Real-time PCR expression analysis showed that DFR was expressed highest in flowers followed by leaves and roots.
   enzyme: dihydroquercetin 4-reductase [Populus trichocarpa], encoded by DFR1; evidence: PMID 22363429. Note: Screening the genome of Populus against known dihydroflavonol 4-reductase clones from various species resulted in the identification of two homologous dihydroflavonol 4-reductases in Populus trichocarpa, i.e. DFR1 and DFR2. DFR1 was overexpressed in Populus tomentosa and Nicotiana tabacum and characterized. It was demonstrated that DFR1 intensified the red color of the transformed tobacco flower and led to the accumulation of both anthocyanins and condensed tannins in Populus tomentosa indicating that DFR1 was involved in the NADPH dependent reduction of (+)-taxifolin to yield leucocyanidin. Expression analysis showed that DFR1 was expressed in all tissues tested but strongest in the roots.
   enzyme: dihydroquercetin 4-reductase [Populus trichocarpa], encoded by DFR2; evidence: PMID 22363429. Note: Screening the genome of Populus against known dihydroflavonol 4-reductase clones from various plant species resulted in the identification of two homologous dihydroflavonol 4-reductases in Populus trichocarpa, i.e. DFR1 and DFR2. DFR2 was overexpressed in Populus tomentosa and Nicotiana tabacum and characterized. It was demonstrated that DFR2 did not change the color of transformed tobacco flowers and only led to the accumulation of condensed tannins in Populus tomentosa indicating that DFR2 is probably involved in the biosynthesis of condensed tannins (proanthocyanidins). Although catalyzing the NADPH dependent reduction of (+)-taxifolin to yield the colorless leucocyanidin it was proposed that DFR2 may be specialized for condensed tannins biosynthesis due to gene duplication. Expression analysis showed that DFR2 was expressed in all tissues tested but strongest in roots and old petiole.
   enzyme: dihydroflavonol 4-reductase [Dahlia variabilis], gene not recorded; inhibited by p-hydroxymercuribenzoate
   enzyme: dihydroquercetin 4-reductase [Ginkgo biloba], encoded by DFR1; activated by ethene, 2-cis-abscisate; evidence: PMID 23991027. Note: Screening EST sequences from the gymnosperm Ginkgo biloba against known dihydroflavonol 4-reductase clones from various species resulted in the identification of three homologous dihydroflavonol 4-reductases in the Ginkgo EST database, i.e. DFR1, DFR2 and DFR3. The cDNA encoding DFR1 was recombinant expressed in E. coli purified and characterized. It was shown that DFR1 encoded a dihydroquercetin 4-reductase catalyzing particularly the NADPH dependent reduction of (+)-taxifolin to yield leucocyanidin. The dihydroquercetin 4-reductase (DFR1) contained the conserved NADPH binding motif typically found in plant dihydroflavonol 4-reductases. DFR1 was inducible by the phytohormones ethylene and 2-cis-abscisate as well as UV-B radiation. A fitted linear curve test indicated that DFR1 is probably involved in environmental stress response. Expression analysis showed that DFR1 was expressed in all tissues tested but strongest in leaves, stamen, and fruit.
   enzyme: dihydroquercetin 4-reductase [Populus tremuloides], encoded by DFR; evidence: PMID 12472686, 11208024. Note: The cDNA encoding a dihydroflavonol 4-reductase (DFR) was identified and isolated by screening a cDNA library constructed from wounded aspen leaves of Populus tremuloides. The gene was functionally expressed in E. coli and characterized. Southern analysis indicated that DFR is a single-copy gene in Populus tremuloides. It was demonstrated that DFR from Populus tremuloides was able to catalyze the NADPH dependent reduction of (+)-taxifolin to yield leucocyanidin. The amino acid residue 134 (L-aspartate) of the substrate binding domain of Populus DFR was shown to be crucial for substrate acceptance, i.e. (+)-taxifolin and dihydromyricetin but not (+)-dihydrokaempferol. When changed to the common L-asparagine found in most other plant DFR's in the DFR substrate binding domain a change of substrate acceptance from (+)-taxifolin towards (+)-dihydrokaempferol could be demonstrated. The dihydroflavonol-4-reductase form Populus tremuloides was strongly induced by mechanical wounding, leaf-eating aspen pests and the phytohormone methyl jasmonate. However, the increased activity of DFR did not lead to a higher accumulation of anthocyanins but to an increase of condensed tannins. It was proposed that DFR of Populus tremuloides which is inducible by stress is involved in the biosynthesis of condensed tannins which shares the common reaction of reducing dihydroflavonols with the anthocyanidin biosynthesis.
   enzyme: dihydroquercetin 4-reductase [Ginkgo biloba], encoded by DFR3; activated by ethene; evidence: PMID 23991027. Note: Screening EST sequences from the gymnosperm Ginkgo biloba against known dihydroflavonol 4-reductase clones from various species resulted in the identification of three homologous dihydroflavonol 4-reductases in the Ginkgo EST database, i.e. DFR1, DFR2 and DFR3. The cDNA encoding DFR3 was recombinant expressed in E. coli purified and characterized. It was shown that DFR3 encoded a dihydroquercetin 4-reductase catalyzing particularly the NADPH dependent reduction of (+)-taxifolin to yield leucocyanidin. The dihydroquercetin 4-reductase (DFR3) contained the conserved NADPH binding motif typically found in plant dihydroflavonol 4-reductases. DFR3 was inducible by the phytohormone ethylene and partially wounding. A fitted linear curve test indicated that DFR3 is primarily involved in the synthesis of anthocyanins. Expression analysis showed that DFR1 was expressed in all tissues tested but strongest in leaves, the gynaeceum, and stamen.
   enzyme: dihydroflavonol 4-reductase [Arabidopsis thaliana], encoded by TT3 (AT5G42800)
   follows step 1
4. (+)-dihydrokaempferol + NADPH + H+ => (2R,3S,4S)-leucopelargonidin + NADP+ (EC 1.1.1.219; DIHYDROKAEMPFEROL-4-REDUCTASE-RXN)
   enzyme: dihydrokaempferol 4-reductase [Saussurea medusa], encoded by DFR; evidence: PMID 21701830. Note: The cDNA encoding a dihydroflavonol 4-reductase (DFR) was identified and isolated by screening a cDNA library cloned from a red callus line of Saussurea medusa. The gene was functionally expressed in E. coli and Saccharomyces cerevisiae and characterized. It was demonstrated that DFR from Saussurea was able to catalyze the NADPH dependent reduction of (+)-taxifolin and (+)-dihydrokaempferol to yield leucocyanidin and leucopelargonidin, respectively. Dihydromyricetin was not accepted as substrate. However, DFR from Saussurea also exhibited flavanone 4-reductase (FNR) activity and catalyzed the NADPH dependent formation of luteoforol from eriodictyol. Real-time PCR expression analysis showed that DFR was expressed highest in flowers followed by leaves and roots.
   enzyme: dihydroflavonol 4-reductase [Dahlia variabilis], gene not recorded; inhibited by p-hydroxymercuribenzoate
   enzyme: dihydrokaempferol 4-reductase [Ginkgo biloba], encoded by DFR2; activated by salicylate, 2-cis-abscisate; evidence: PMID 23991027. Note: Screening EST sequences from the gymnosperm Ginkgo biloba against known dihydroflavonol 4-reductase clones from various species resulted in the identification of three homologous dihydroflavonol 4-reductases in the Ginkgo EST database, i.e. DFR1, DFR2 and DFR3. The cDNA encoding DFR2 was recombinant expressed in E. coli purified and characterized. It was shown that DFR2 encoded a dihydrokaempferol 4-reductase catalyzing particularly the NADPH dependent reduction of (+)-dihydrokaempferol to yield leucopelargonidin. The dihydroquercetin 4-reductase (DFR2) contained the conserved NADPH binding motif typically found in plant dihydroflavonol 4-reductases. DFR2 was inducible by the phytohormone 2-cis-abscisate, the signal compound and phytohormone salicylate as well as wounding either by insects or mechanically. A fitted linear curve test indicated that DFR2 is probably involved in environmental stress response and anthocyanin accumulation. Expression analysis showed that DFR2 was expressed in all tissues tested but strongest in the stamen, gynaeceum, and leaves.

Genes (12): AJ011862, Zm00001d017077, POPTR_0006s03180, Ht1, CYP75B1, AN3, AT3G51240, DFR, DFR1, DFR2, DFR3, TT3
